2-Acetamidoethylphosphonate <=> N-Ethylacetamide
KEGG reaction R11480

Equation
2-Acetamidoethylphosphonate <=> N-Ethylacetamide

Compounds
2-Acetamidoethylphosphonate (C21403, C4H10NO4P)
N-Ethylacetamide (C21404, C4H9NO)

Pathways
Phosphonate and phosphinate metabolism (map00440)

Comment
unclear reaction (possibly similar to R10185+R10186+R10204)
